One subsystem of iEC1356_Bl21DE3, a genome-scale metabolic model of Escherichia coli BL21(DE3): 9 reactions and 8 genes.
The model file names no subsystems; reactions are grouped by the subsystem or pathway that their identifiers have in BiGG, VMH, KEGG or MetaCyc, so a group may be only a fragment of its pathway.

1. Aminoacetone:oxygen oxidoreductase(deaminating)(flavin-containing), EC 1.4.3.4, 1.4.3.21, 1.4.3.6
   Aminoacetone + H2O + O2 → Hydrogen peroxide + Methylglyoxal + Ammonium  (cytosol)

2. Aldose reductase (methylglyoxal), EC 1.1.1.-
   H+ + Methylglyoxal + Nicotinamide adenine dinucleotide phosphate - reduced → Acetol cytosol + Nicotinamide adenine dinucleotide phosphate  (cytosol)
   Genes: ECD_RS15015 or ECD_RS01065 or ECD_RS09185 or ECD_RS14960

3. Glyoxalase III, EC 4.2.1.130
   H2O + Methylglyoxal → H+ + D-Lactate  (cytosol)

4. L-Lactaldehyde:NADP+ 1-oxidoreductase, EC 1.1.1.283, 1.2.1.49
   H+ + Methylglyoxal + Nicotinamide adenine dinucleotide phosphate - reduced → L-Lactaldehyde + Nicotinamide adenine dinucleotide phosphate  (cytosol)

5. Lactoylglutathione lyase, EC 4.4.1.5
   Reduced glutathione + Methylglyoxal → (R)-S-Lactoylglutathione  (cytosol)
   Genes: ECD_RS08505

6. Hydroxyacylglutathione hydrolase, EC 3.1.2.6
   H2O + (R)-S-Lactoylglutathione → Reduced glutathione + H+ + D-Lactate  (cytosol)
   Genes: ECD_RS01090

7. D-Lactaldehyde:NAD+ 1-oxidoreductase, EC 1.1.1.79, 1.1.1.78
   H+ + Methylglyoxal + Nicotinamide adenine dinucleotide - reduced → D-Lactaldehyde + Nicotinamide adenine dinucleotide  (cytosol)
   Genes: gldA [ECD_RS20090]

8. Lacaldehyde reductase (R-propane-1,2-diol forming), EC 1.1.1.77
   H+ + D-Lactaldehyde + Nicotinamide adenine dinucleotide - reduced ⇌ (R)-Propane-1,2-diol + Nicotinamide adenine dinucleotide  (cytosol)

9. Methylglyoxal synthase, EC 4.2.3.3
   Dihydroxyacetone phosphate → Methylglyoxal + Phosphate  (cytosol)
   Genes: ECD_RS05130

Subsystem: Methylglyoxal Metabolism